A KEGG ortholog group

Functional classification:
* KEGG Orthology (KO) > Brite Hierarchies > Protein families: genetic information processing > Ubiquitin system
* Enzymes > 2. Transferases > 2.3  Acyltransferases > 2.3.2  Aminoacyltransferases > 2.3.2.27  RING-type E3 ubiquitin transferase
* Ubiquitin system > Ubiquitin ligases (E3) > Single Ring-finger type E3 > Other single Ring-finger type E3

The ortholog described above: E3 ubiquitin-protein ligase DRIP
KEGG ortholog K16277
Symbol: DRIP
EC: 2.3.2.27

Genes in model organisms:
* Arabidopsis thaliana (thale cress): DRIP1, DRIP2, AT3G23060
* Oryza sativa japonica (Japanese rice): 4334434, 9267271, 9268320, 9271374

References:
* Qin F et al. Arabidopsis DREB2A-interacting proteins function as RING E3 ligases and negatively regulate plant drought stress-responsive gene expression. Plant Cell 20:1693-707 (2008) PMID:18552202
